Utilization of inositol

Organism: Bacillus subtilis 168
Source: SubtiWiki functional category

Genes and their functions:
- iolA (BSU_39760): myo-inositol catabolism
   product: methylmalonate-semialdehyde dehydrogenase (acylating)
   EC: 1.2.1.27
   reaction: NAD-dependent oxidation of methylmalonate semialdehyde (MMSA) to propionyl-CoA via acylation and deacylation steps; 3-oxopropanoate + CoA + NAD+ => acetyl-CoA + CO2 + NADH (according to UniProt); 2-methyl-3-oxopropanoate + CoA + H2O + NAD+ => H+ + hydrogencarbonate + NADH + propanoyl-CoA (according to UniProt)
   cofactors: Coenzyme A, NAD [PMID 22782904]
- iolB (BSU_39750): myo-inositol catabolism
   product: formation of 2-deoxy-5-keto-gluconic acid (4th reaction)
   reaction: 5-deoxy-D-glucuronate => 5-dehydro-2-deoxy-D-gluconate (according to UniProt)
- iolC (BSU_39740): myo-inositol catabolism
   product: formation of 2-deoxy-5-keto-gluconic acid-6-phosphate (5th reaction)
   EC: 2.7.1.92
   reaction: 5-dehydro-2-deoxy-D-gluconate + ATP => 6-phospho-5-dehydro-2-deoxy-D-gluconate + ADP + H+ (according to UniProt)
- iolD (BSU_39730): myo-inositol catabolism
   product: 3D-(3,5/4)-trihydroxycyclohexane-1,2-dione hydrolase
   reaction: 3D-3,5/4-trihydroxycyclohexane-1,2-dione + H2O => 5-deoxy-D-glucuronate + H+ (according to UniProt)
   cofactors: TPP (according to UniProt)
- iolE (BSU_39720): myo-inositol catabolism
   product: 2-keto-myo-inositol dehydratase, dehydration of 2-keto-myo-inositol (2nd reaction)
   EC: 4.2.1.44
   reaction: scyllo-inosose => 3D-3,5/4-trihydroxycyclohexane-1,2-dione + H2O (according to UniProt)
- iolF (BSU_39710): D-chiro-inositol uptake
   product: D-chiro-inositol transport protein
   reaction: uptake of D-chiro-inositol [PMID 20530884]
   localization: cell membrane (according to UniProt)
- iolG (BSU_39700): myo-inositol catabolism
   product: inositol 2-dehydrogenase
   EC: 1.1.1.18
   reaction: myo-inositol + NAD+ => H+ + NADH + scyllo-inosose (according to UniProt); 1D-chiro-inositol + NAD+ => H+ + NADH + scyllo-inosine (according to UniProt)
   cofactors: NAD+ [PMID 20809899]
- iolH (BSU_39690): unknown, may be involved in myo-inositol catabolism
- iolI (BSU_39680): myo-inositol catabolism
   product: inosose isomerase, converts 2KMI to 1-keto-D-chiro-inositol
   reaction: 2,4,6/3,5-pentahydroxycyclohexanone => 2,3,5/4,6-pentahydroxycyclohexanone (according to UniProt); scyllo-inosose => scyllo-inosine (according to UniProt)
- iolJ (BSU_39670): myo-inositol catabolism
   product: 2-deoxy-5-keto-gluconic acid-6-phosphate aldolase, formation of dihydroxyacetone phosphate and malonic semialdehyde (6th reaction)
   EC: 4.1.2.29
   reaction: 6-phospho-5-dehydro-2-deoxy-D-gluconate => 3-oxopropanoate + dihydroxyacetone phosphate (according to UniProt)
   effectors: inhibited by alpha-keto acids [PMID 24624]
- iolQ (BSU_10840): control of scyllo-inositol utilization
   product: transcription factor (LacI family)
   reaction: binds to iolX promoter region [PMID 28693424]
- iolR (BSU_39770): regulation of myo-inositol catabolism
   product: transcriptional repressor
   effectors: inducer: 2-deoxy-5-keto-D-gluconic acid-6-phosphate
- iolS (BSU_39780): unknown, may be involved in myo-inositol catabolism
- iolT (BSU_06230): myo-inositol uptake
   product: major transporter for inositol
   reaction: transport of myo-inositol [PMID 20530884]
   localization: cell membrane (according to UniProt)
- iolU (BSU_31170): utilization of scyllo-inosose
   product: minor NADP-dependent scyllo-inositol dehydrogenase
   reaction: NADPH-dependent conversion of scyllo-inosose to scyllo-inositol [PMID 28043209]; NADP+ + scyllo-inositol => H+ + NADPH + scyllo-inosose (according to UniProt)
   cofactors: NADP+ [PMID 28043209]
- iolW (BSU_33530): utilization of scyllo-inosose
   product: scyllo-inositol dehydrogenase
   reaction: NADPH-dependent conversion of scyllo-inosose to scyllo-inositol [PMID 20133360]; NADP+ + scyllo-inositol => H+ + NADPH + scyllo-inosose (according to UniProt)
   cofactors: NADP+ [PMID 20133360]
- iolX (BSU_10850): utilization of scyllo-inositol
   product: scyllo-inositol 2-dehydrogenase
   reaction: NAD+ + scyllo-inositol => H+ + NADH + scyllo-inosose (according to UniProt)
   cofactors: NAD+ [PMID 28693424]
- yfiG (BSU_08260): uptake of D-chiro-inositol
   product: D-chiro-inositol transport protein
   localization: cell membrane (according to UniProt)

Parent categories: Metabolism > Carbon metabolism > Utilization of specific carbon sources
